bta-miR-1296
Bos taurus, miRTarBase

Content: experimentally tested microRNA to target interactions; genes are those of the organism named

Repressed targets with strong evidence (1):
- GLUL (glutamate-ammonia ligase): Luciferase reporter assay, Western blotting, qRT-PCR (site AUAAAUGGAUGGAUGGCCCUAC); PMID 38409638
